Organism: Bacillus cereus (strain AH187)

Member: tRNA (guanine-N(7)-)-methyltransferase, gene trmB (BCAH187_A4833), UniProt B7HSN5, EC 2.1.1.33
  guanosine(46) in tRNA + S-adenosyl-L-methionine = N(7)-methylguanosine(46) in tRNA + S-adenosyl-L-homocysteine [RHEA:42708]
  Evidence for the pathway: by sequence model

Pathway: N(7)-methylguanine-tRNA biosynthesis (trna modification) in Bacillus cereus (strain AH187).
